# Dihydromonacolin L monooxygenase LovA (gene LOVA, UniProt Q0C8M4, HMDBP13621); also called Dihydromonacolin L hydroxylase, Lovastatin biosynthesis cluster protein A, Monacolin L hydroxylase

Organism: Aspergillus terreus NIH2624
EC: 1.14.14.124, 1.14.14.125
Specific function: Dihydromonacolin L monooxygenase; part of the gene cluster that mediates the biosynthesis of lovastatin (also known as mevinolin, mevacor or monacolin K), a hypolipidemic inhibitor of (3S)-hydroxymethylglutaryl-coenzyme A (HMG-CoA) reductase (HMGR) (PubMed:10334994, PubMed:12929390, PubMed:21495633). The first step in the biosynthesis of lovastatin is the production of dihydromonacolin L acid by the lovastatin nonaketide synthase lovB and the trans-acting enoyl reductase lovC via condensation of one acetyl-CoA unit and 8 malonyl-CoA units (PubMed:10334994, PubMed:10381407, PubMed:19900898, PubMed:22733743). Dihydromonacolin L acid is released from lovB by the thioesterase lovG (PubMed:23653178). Next, dihydromonacolin L acid is oxidized by the dihydromonacolin L monooxygenase lovA twice to form monacolin J acid (PubMed:12929390, PubMed:21495633). The 2-methylbutyrate moiety of lovastatin is synthesized by the lovastatin diketide synthase lovF via condensation of one acetyl-CoA unit and one malonyl-CoA unit (PubMed:19530726, PubMed:21069965). Finally, the covalent attachment of this moiety to monacolin J acid is catalyzed by the transesterase lovD to yield lovastatin (PubMed:10334994, PubMed:17113998, PubMed:18988191, PubMed:19875080, PubMed:24727900). LovD has broad substrate specificity and can also convert monacolin J to simvastatin using alpha-dimethylbutanoyl-S-methyl-3-mercaptopropionate (DMB-S-MMP) as the thioester acyl donor, and can also catalyze the reverse reaction and function as hydrolase in vitro (PubMed:19875080). LovD has much higher activity with LovF-bound 2-methylbutanoate than with free diketide substrates (PubMed:21069965).
Domains: p450 (PF00067)

## Pathways
lovastatin biosynthesis

## Associated metabolites
HMG-CoA

## Gene Ontology
Cellular component: endoplasmic reticulum membrane; integral to membrane
Molecular function: iron ion binding; monooxygenase activity; heme binding; oxidoreductase activity, acting on paired donors, with incorporation or reduction of molecular oxygen

## References
PMID 10334994, PMID 6933445, PMID 10381407, PMID 12929390, PMID 17113998, PMID 18988191, PMID 19875080, PMID 19530726, PMID 19900898, PMID 21069965, PMID 21495633, PMID 23653178, PMID 29236027, PMID 29932104, PMID 22733743, PMID 24727900